2-Ketoglutarate Dehydrogenase Complex Deficiency
Source: PathBank, through Pathway Commons. Organism: Homo sapiens.
Genes (21): ACO2, CS, DHTKD1, DLAT, DLD, DLST, FH, IDH3A, IDH3B, IDH3G, MDH1, MPC1, PC, PDHA1, PDHB, SDHA, SDHB, SDHC, SDHD, SUCLG1, SUCLG2
Small molecules (23): (S)-malic acid; 2-oxoglutaric acid; ADP; ATP; Coenzyme A; FAD; FADH2; NAD(+); NADH; QH2; acetyl-CoA; cis-aconitic acid; citric acid; coenzyme Q10; fumaric acid; hydrogencarbonate; hydron; isocitric acid; oxaloacetic acid; phosphate(3-); pyruvic acid; succinic acid; succinyl-CoA
These relations were computed from reaction records, so a cited paper may support only one of the underlying steps.

Binary relations derived from the pathway's reactions:
- ACO2 catalyses a step that precedes the step catalysed by IDH3A, IDH3B, IDH3G [PMID 1052766, 1946331, 4336621, 10419470, 10601238, 14555658 and 8 more].
- CS catalyses a step that precedes the step catalysed by ACO2 [PMID 106132, 1052766, 1946331, 6824331, 9630632, 9792662 and 10 more]; DHTKD1 [PMID 2188967, 6824331, 9727038, 9792662, 9809442, 11752427 and 4 more]; DLAT [PMID 3174635, 6824331, 9045657, 9792662, 9809442, 16049940 and 3 more]; DLD [PMID 106132, 1429740, 1542694, 2188967, 2914958, 3174635 and 24 more]; DLST [PMID 106132, 1542694, 2188967, 6824331, 8076640, 9727038 and 12 more]; PDHA1, PDHB [PMID 3174635, 6824331, 9045657, 9792662, 9809442, 9933076 and 7 more]; SUCLG1, SUCLG2 [PMID 9765291, 9933076, 13783048, 16006620].
- DHTKD1 catalyses a step that precedes the step catalysed by SUCLG1, SUCLG2.
- DLAT catalyses a step that precedes the step catalysed by CS [PMID 3174635, 6824331, 9045657, 9792662, 9809442, 16049940 and 3 more].
- DLD catalyses a step that precedes the step catalysed by CS [PMID 3174635, 6824331, 9045657, 9792662, 9809442, 9933076 and 7 more]; SUCLG1 [PMID 1542694, 8076640, 9765290, 9765291, 10727444, 11477096 and 8 more]; SUCLG2 [PMID 1542694, 8076640, 9765290, 9765291, 10727444, 11477096 and 7 more].
- DLST catalyses a step that precedes the step catalysed by SUCLG1 [PMID 1542694, 8076640, 9765290, 9765291, 10727444, 11477096 and 8 more]; SUCLG2 [PMID 1542694, 8076640, 9765290, 9765291, 10727444, 11477096 and 7 more].
- FH catalyses a step that precedes the step catalysed by MDH1 [PMID 409634, 6625603, 9933076, 15565635]; SDHA, SDHB, SDHC, SDHD [PMID 6945861, 16774737, 17111171, 17111172].
- Each of IDH3A, IDH3B, IDH3G catalyses a step that precedes the step catalysed by DHTKD1; DLD, DLST [PMID 1542694, 4336621, 10601238, 11477096, 14555658, 16737955 and 8 more].
- MDH1 catalyses a step that precedes the step catalysed by CS; FH [PMID 9933076, 15565635].
- MPC1 catalyses a step that precedes the step catalysed by DLAT, DLD, PDHA1, PDHB [PMID 4822737, 11945601, 12651851, 21908116, 22628558, 25748677 and 5 more]; PC [PMID 4822737, 4826475, 9585002, 9597748, 10229653, 11945601 and 14 more].
- PC catalyses a step that precedes the step catalysed by CS [PMID 106132, 4826475, 6548474, 6824331, 9585002, 9597748 and 13 more]; MDH1.
- Each of PDHA1, PDHB catalyses a step that precedes the step catalysed by CS [PMID 3174635, 6824331, 9045657, 9792662, 9809442, 9933076 and 7 more].
- Each of SDHA, SDHB, SDHC, SDHD catalyses a step that precedes the step catalysed by FH [PMID 6945861, 8200987, 8682198, 14249115, 14946179, 15652751 and 15 more]; SUCLG1, SUCLG2 [PMID 6945861, 9765291].
- SUCLG1 catalyses a step that precedes the step catalysed by DHTKD1 [PMID 2188967, 9727038, 9765290, 9765291, 10727444, 11752427 and 6 more]; DLAT [PMID 3174635, 9045657, 9765290, 9765291, 10727444, 13181903 and 5 more]; DLD [PMID 1429740, 1542694, 2188967, 2914958, 3174635, 7918575 and 23 more]; DLST [PMID 1542694, 2188967, 8076640, 9727038, 9765290, 9765291 and 13 more]; PDHA1, PDHB [PMID 3174635, 9045657, 9765290, 9765291, 10727444, 12372595 and 8 more]; SDHA, SDHB, SDHC, SDHD [PMID 6945861, 8682198, 9765290, 9765291, 10727444, 13181903 and 17 more].
- SUCLG2 catalyses a step that precedes the step catalysed by DHTKD1 [PMID 2188967, 9727038, 9765290, 9765291, 10727444, 11752427 and 5 more]; DLAT [PMID 3174635, 9045657, 9765290, 9765291, 10727444, 13181903 and 4 more]; DLD [PMID 1429740, 1542694, 2188967, 2914958, 3174635, 7918575 and 22 more]; DLST [PMID 1542694, 2188967, 8076640, 9727038, 9765290, 9765291 and 12 more]; PDHA1, PDHB [PMID 3174635, 9045657, 9765290, 9765291, 10727444, 12372595 and 7 more]; SDHA, SDHB, SDHC, SDHD [PMID 6945861, 8682198, 9765290, 9765291, 10727444, 13181903 and 16 more].
- Each of QH2, FADH2 is consumed under control of SDHA, SDHB, SDHC, SDHD.
- Coenzyme A is consumed under control of DHTKD1, DLAT, DLD, DLST, PDHA1, PDHB, SUCLG1, SUCLG2.
- acetyl-CoA is consumed under control of CS.
- Each of hydron, NAD(+), NADH is consumed under control of MDH1.
- succinyl-CoA is consumed under control of SUCLG1, SUCLG2.
- ATP is consumed under control of PC.
- succinic acid is consumed under control of SDHA, SDHB, SDHC, SDHD, SUCLG1, SUCLG2.
- FAD is consumed under control of SDHA, SDHB, SDHC, SDHD [PMID 6945861].
- hydrogencarbonate is consumed under control of PC [PMID 4826475, 6548474, 9585002, 9597748, 10229653, 12437512 and 4 more].
- fumaric acid is consumed under control of FH, SDHA, SDHB, SDHC, SDHD.
- oxaloacetic acid is consumed under control of CS, MDH1.
- Each of citric acid, cis-aconitic acid is consumed under control of ACO2.
- (S)-malic acid is consumed under control of FH, MDH1.
- isocitric acid is consumed under control of ACO2, IDH3A, IDH3B, IDH3G.
- 2-oxoglutaric acid is consumed under control of DHTKD1, DLD, DLST.
- pyruvic acid is consumed under control of DLAT, DLD, PC, PDHA1, PDHB.
- coenzyme Q10 is consumed under control of SDHA, SDHB, SDHC, SDHD [PMID 8682198, 14249115, 14946179, 15652751, 15987702, 16143825 and 7 more].
- Each of QH2, FADH2 is used to produce FAD, coenzyme Q10, succinic acid.
- Coenzyme A is used to produce acetyl-CoA, succinyl-CoA.
- acetyl-CoA is used to produce Coenzyme A, citric acid.
- Each of hydron, NADH is used to produce (S)-malic acid, NAD(+).
- succinyl-CoA is used to produce Coenzyme A, succinic acid.
- Each of ATP, hydrogencarbonate is used to produce ADP, oxaloacetic acid, phosphate(3-).
- succinic acid is used to produce FADH2, QH2, fumaric acid, succinyl-CoA.
- NAD(+) is used to produce NADH, hydron, oxaloacetic acid.
- Each of FAD, coenzyme Q10 is used to produce FADH2, QH2, fumaric acid.
- fumaric acid is used to produce (S)-malic acid, FAD, coenzyme Q10, succinic acid.
- oxaloacetic acid is used to produce (S)-malic acid, Coenzyme A, NAD(+), citric acid.
- citric acid is used to produce cis-aconitic acid.
- (S)-malic acid is used to produce NADH, fumaric acid, hydron, oxaloacetic acid.
- isocitric acid is used to produce 2-oxoglutaric acid, cis-aconitic acid.
- 2-oxoglutaric acid is used to produce succinyl-CoA.
- cis-aconitic acid is used to produce citric acid, isocitric acid.
- pyruvic acid is used to produce ADP, acetyl-CoA, oxaloacetic acid, phosphate(3-).
- ACO2 controls production of cis-aconitic acid, citric acid, isocitric acid.
- CS controls production of Coenzyme A, citric acid.
- Each of DHTKD1, DLST controls production of succinyl-CoA.
- Each of DLAT, PDHA1, PDHB controls production of acetyl-CoA.
- DLD controls production of acetyl-CoA, succinyl-CoA.
- FH controls production of (S)-malic acid, fumaric acid.
- Each of IDH3A, IDH3B, IDH3G controls production of 2-oxoglutaric acid.
- MDH1 controls production of (S)-malic acid, NAD(+), NADH, hydron, oxaloacetic acid.
- PC controls production of ADP, oxaloacetic acid, phosphate(3-).
- Each of SDHA, SDHB, SDHC, SDHD controls production of FADH2, QH2, coenzyme Q10, fumaric acid, succinic acid; FAD [PMID 6945861].
- Each of SUCLG1, SUCLG2 controls production of Coenzyme A, succinic acid, succinyl-CoA.
- QH2 reacts with FADH2, fumaric acid.
- Coenzyme A reacts with 2-oxoglutaric acid, pyruvic acid, succinic acid.
- Each of acetyl-CoA, NADH reacts with oxaloacetic acid.
- hydron reacts with NADH, oxaloacetic acid.
- succinyl-CoA reacts with phosphate(3-).
- ATP reacts with hydrogencarbonate, pyruvic acid.
- succinic acid reacts with FAD, coenzyme Q10.
- NAD(+) reacts with (S)-malic acid.
- FAD reacts with coenzyme Q10.
- hydrogencarbonate reacts with pyruvic acid.
- FADH2 reacts with fumaric acid.
- MPC1 controls transport of the chemical pyruvic acid.
- Found in complexes with one another: DLAT, DLD, PDHA1, PDHB [PMID 11752427, 11795479, 14681455, 16436377, 19081061, 19240034 and 2 more].
- Found in complexes with one another: DHTKD1, DLD, DLST [PMID 29211711].
- Found in complexes with one another: SDHA, SDHB, SDHC, SDHD [PMID 11803021, 14681455, 30030361].
- Found in complexes with one another: IDH3A, IDH3B, IDH3G [PMID 14555658, 14681455, 28098230, 28139779].
- Found in complexes with one another: SUCLG1, SUCLG2 [PMID 14681455, 15234968, 32627745].